Curated chemical-gene interactions, Comparative Toxicogenomics Database
Organism: Canis lupus familiaris

Effects on cell and tissue processes:
- the compound affects the reaction [Histamine results in decreased regulation of blood pressure], in Blood Vessels (PMID 44456)

Compound: Mercaptoethanol (MeSH D008623)
